EC 2.5.1.58: protein farnesyltransferase (BRENDA) (part 11 of 11)
Reaction: farnesyl diphosphate + protein-cysteine = S-farnesyl protein + diphosphate

Bosc, D.; Mouray, E.; Grellier, P.; Cojean, S.; Loiseau, P.; Dubois, J. Introduction of methionine mimics on 3-arylthiophene: Influence on protein farnesyltransferase inhibition and on antiparasitic activity (2013), MedChemComm, 4, 1034-1041.
Organisms: Homo sapiens, Trypanosoma brucei
IC50: 0.0037 mM for [[2-([[3-(4-chlorophenyl)-4-cyano-5-(propan-2-ylsulfanyl)thiophen-2-yl]carbonyl]amino)ethyl]sulfanyl]acetic acid (pH and temperature not specified in the publication) [Homo sapiens]; 0.0047 mM for methyl N-[[4-cyano-3-(3,4-dihydroxyphenyl)-5-(propan-2-ylsulfanyl)thiophen-2-yl]carbonyl]-L-methioninate (pH and temperature not specified in the publication) [Homo sapiens]; 0.0048 mM for N-[[4-cyano-5-(propan-2-ylsulfanyl)-3-(3,4,5-trihydroxyphenyl)thiophen-2-yl]carbonyl]-L-methionine (pH and temperature not specified in the publication) [Trypanosoma brucei]; 0.0053 mM for methyl N-[[4-cyano-3-(3,4-dihydroxyphenyl)-5-(propan-2-ylsulfanyl)thiophen-2-yl]carbonyl]-L-methioninate (pH and temperature not specified in the publication) [Trypanosoma brucei]; 0.0056 mM for methyl N-[[4-cyano-5-(propan-2-ylsulfanyl)-3-(3,4,5-trihydroxyphenyl)thiophen-2-yl]carbonyl]-L-methioninate (pH and temperature not specified in the publication) [Homo sapiens]; 0.0082 mM for methyl N-[[3-(4-chlorophenyl)-4-cyano-5-(propan-2-ylsulfanyl)thiophen-2-yl]carbonothioyl]-D-methioninate (pH and temperature not specified in the publication) [Trypanosoma brucei]; 0.0087 mM for N-[[4-cyano-5-(propan-2-ylsulfanyl)-3-(3,4,5-trihydroxyphenyl)thiophen-2-yl]carbonyl]-L-methionine (pH and temperature not specified in the publication) [Homo sapiens]; 0.0089 mM for [[2-([[3-(4-chlorophenyl)-4-cyano-5-(propan-2-ylsulfanyl)thiophen-2-yl]carbonyl]amino)ethyl]sulfanyl]acetic acid (pH and temperature not specified in the publication) [Trypanosoma brucei]; 0.0093 mM for ethyl [[2-([[3-(4-chlorophenyl)-4-cyano-5-(propan-2-ylsulfanyl)thiophen-2-yl]carbonyl]amino)ethyl]sulfanyl]acetate (pH and temperature not specified in the publication) [Homo sapiens]; 0.0104 mM for (4S)-4-([[5-(butan-2-yl)-3-(4-chlorophenyl)-4-cyanothiophen-2-yl]carbonyl]amino)-5-tert-butoxy-5-oxopentanoic acid (pH and temperature not specified in the publication) [Homo sapiens]; 0.011 mM for 3-(4-chlorophenyl)-4-cyano-5-(propan-2-ylsulfanyl)thiophene-2-carboxylic acid (pH and temperature not specified in the publication) [Trypanosoma brucei]; 0.016 mM for 3-(4-chlorophenyl)-4-cyano-5-(propan-2-ylsulfanyl)thiophene-2-carboxylic acid (pH and temperature not specified in the publication) [Homo sapiens]; 0.019 mM for methyl N-[[3-(biphenyl-3-yl)-4-cyano-5-(propan-2-ylsulfanyl)thiophen-2-yl]carbonyl]-L-methioninate (pH and temperature not specified in the publication) [Trypanosoma brucei]; 0.02 mM for 5-(butan-2-yl)-3-(4-chlorophenyl)-4-cyanothiophene-2-carboxylic acid (about, pH and temperature not specified in the publication) [Homo sapiens]; 0.0216 mM for 3-(4-chlorophenyl)-4-cyano-N-(naphthalen-1-yl)-5-(propan-2-ylsulfanyl)thiophene-2-carboxamide (pH and temperature not specified in the publication) [Homo sapiens]; 0.022 mM for ethyl [[2-([[3-(4-chlorophenyl)-4-cyano-5-(propan-2-ylsulfanyl)thiophen-2-yl]carbonyl]amino)ethyl]sulfanyl]acetate (pH and temperature not specified in the publication) [Trypanosoma brucei]; 0.023 mM for methyl N-[[3-(biphenyl-3-yl)-4-cyano-5-(propan-2-ylsulfanyl)thiophen-2-yl]carbonyl]-L-methioninate (pH and temperature not specified in the publication) [Homo sapiens]; 0.024 mM for 3-(4-chlorophenyl)-4-cyano-N-[2-(methylsulfanyl)ethyl]-5-(propan-2-ylsulfanyl)thiophene-2-carboxamide (pH and temperature not specified in the publication) [Homo sapiens, Trypanosoma brucei]; 0.029 mM for (4S)-4-([[5-(butan-2-yl)-3-(4-chlorophenyl)-4-cyanothiophen-2-yl]carbonyl]amino)-5-tert-butoxy-5-oxopentanoic acid (pH and temperature not specified in the publication) [Trypanosoma brucei]; 0.05 mM for methyl N-[[4-cyano-3-(dibenzo[b,d]furan-4-yl)-5-(propan-2-ylsulfanyl)thiophen-2-yl]carbonyl]-L-methioninate (pH and temperature not specified in the publication) [Homo sapiens, Trypanosoma brucei]; 0.05 mM for methyl N-[[5-(butan-2-yl)-3-(4-chlorophenyl)-4-cyanothiophen-2-yl]carbonyl]-L-methioninate (pH and temperature not specified in the publication) [Homo sapiens, Trypanosoma brucei]; 0.05 mM for methyl N-[[3-(4-chlorophenyl)-4-cyano-5-(propan-2-ylsulfanyl)thiophen-2-yl]carbonyl]-L-isoleucyl-L-methioninate (pH and temperature not specified in the publication) [Homo sapiens, Trypanosoma brucei]
IC50: 0.05 mM for 3-(4-chlorophenyl)-4-cyano-5-(propan-2-ylsulfanyl)-N-adamantylthiophene-2-carboxamide (pH and temperature not specified in the publication) [Homo sapiens, Trypanosoma brucei]; 0.05 mM for 3-(4-chlorophenyl)-4-cyano-N-(naphthalen-1-yl)-5-(propan-2-ylsulfanyl)thiophene-2-carboxamide (pH and temperature not specified in the publication) [Trypanosoma brucei]; 0.05 mM for methyl N-[[3-(4-chlorophenyl)-4-cyano-5-(propan-2-ylsulfanyl)thiophen-2-yl]carbonyl]-D-methioninate (pH and temperature not specified in the publication) [Homo sapiens]; 0.05 mM for ethyl (2-[[3-(4-chlorophenyl)-4-cyano-5-(propan-2-ylsulfanyl)thiophen-2-yl]carbonyl]-1-[2-(methylsulfanyl)ethyl]hydrazinyl)acetate (pH and temperature not specified in the publication) [Homo sapiens]
Names used: hFTase [Homo sapiens]; TbFTase [Trypanosoma brucei]

Mabanglo, M.F.; Hast, M.A.; Lubock, N.B.; Hellinga, H.W.; Beese, L.S. Crystal structures of the fungal pathogen Aspergillus fumigatus protein farnesyltransferase complexed with substrates and inhibitors reveal features for antifungal drug design (2014), Protein Sci., 23, 289-301.
Organisms: Aspergillus fumigatus
Natural substrates and products: (2E,6E)-farnesyl diphosphate + [protein]-L-cysteine -> S-(2E,6E)-farnesyl-[protein]-L-cysteine + diphosphate
Substrates and products: (2E,6E)-farnesyl diphosphate + KGCVIM -> S-(2E,6E)-farnesyl-KGCVIM + diphosphate; (2E,6E)-farnesyl diphosphate + KGCVVM -> S-(2E,6E)-farnesyl-KGCVVM + diphosphate; (2E,6E)-farnesyl diphosphate + [protein]-L-cysteine -> S-(2E,6E)-farnesyl-[protein]-L-cysteine + diphosphate (the reaction is catalyzed by protein farnesyltransferase on protein substrates bearing the C-terminal CaaX motif)
Metals and ions: Mg2+ (required); Zn2+ (required)
Inhibitors (-): ED5 (i.e. N-(N-tert-butoxycarbonylpiperidin-4-ylmethyl), N-(2-[((4-cyanophenyl)-3-methyl-3H-imidazol-4-ylmethyl)-amino]-ethyl) 2-methylbenzenesulfonamide, an ethylenediamine-scaffold inhibitor); farnesyl diphosphate inhibitor II (FPT-II); inhibitor structure-function analysis for antifungal drug design, comparisons of enzyme-inhibitor complex crystal structures from Aspergillus fumigatus with structures from Homo sapiens (PDB IDs 1KZO and 1TN6) and Cryptococcus neoformans (PDB ID 3Q75), Peptide-induced conformational changes, overview. Binding groove widening is consistent with variations in steady-state enzyme kinetics; tipifarnib (an ethylenediamine-scaffold inhibitor)
IC50: 0.000275 mM for ED5 (pH 7.5, 25°C); 0.0024 mM for tipifarnib (pH 7.5, 25°C)
KM: steady-state enzyme kinetics; 0.00076 mM for (2E,6E)-farnesyl diphosphate (pH 7.5, 25°C); 0.00131 mM for KGCVIM (pH 7.5, 25°C); 0.00184 mM for KGCVVM (pH 7.5, 25°C)
kcat: 0.12 s-1 for (2E,6E)-farnesyl diphosphate (pH 7.5, 25°C)
pH optimum: 7.5 (assay at)
Temperature optimum: 25 °C (assay at)
Crystal structure: purified enzyme in complex with substrate farnesyl diphosphate, and inhibitors FPT-II-KCVVM, tipifarnib, andin ternary complex with farnesyl diphosphate and inhibitor ED5, X-ray diffraction structure determination and analysis at 1.45-1.90 A resolution, structure modelling
Application: drug development (the enzyme from Aspergillus fumigatus is a target for antifungal drug design)
Names used: AfFTase; FTase

Zhang, C.; Gao, F.; Wu, W.; Qiu, W.X.; Zhang, L.; Li, R.; Zhuang, Z.N.; Yu, W.; Cheng, H.; Zhang, X.Z. Enzyme-driven membrane-targeted chimeric peptide for enhanced tumor photodynamic immunotherapy (2019), ACS Nano, 13, 11249-11262 .
Organisms: Mus musculus
Protein: Fnta (Q61239), Fntb (Q8K2I1) (Q61239 i.e. subunit alpha, Q8K2I1 i.e. subunit beta)
Source tissue: 4T1 cell
Application: medicine (design of a protein farnesyltransferase-driven plasma membrane-targeted chimeric peptide, PpIX-C6-PEG8-KKKKKKSKTKC-OMe, for plasma membrane-targeted photodynamic therapy and enhanced immunotherapy. The plasma membrane targeting ability of the peptide originates from the cellular K-Ras signaling, which occurs exclusively to drive the corresponding proteins to plasma membrane by protein farnesyltransferase)

Lucescu, L.; Ghinet, A.; Shova, S.; Magnez, R.; Thuru, X.; Farce, A.; Rigo, B.; Belei, D.; Dubois, J.; Bicu, E. Exploring isoxazoles and pyrrolidinones decorated with the 4,6-dimethoxy-1,3,5-triazine unit as human farnesyltransferase inhibitors (2019), Arch. Pharm., 352, e1800227 .
Organisms: Homo sapiens
Protein: FNTA (P49354), FNTB (P49356) (P49354 i.e. alpha-subunit, P49356 i.e. beta-subunit)
Inhibitors (-): 4-[5-(4,6-dimethoxy-1,3,5-triazin-2-yl)-1,2-oxazol-3-yl]-N,N-dimethylaniline (in a model structure, the dimethylamine is in front of the zinc atom. The conformation is stabilized by two well-conserved hydrogen bond groups, one from the triazine to Arg 702); 5-(4,6-dimethoxy-1,3,5-triazin-2-yl)-1-(4-methoxyphenyl)pyrrolidin-2-thione (in S-configuration, the compound binds rather low in the site of the enzyme, at the end of the farnesyldiphosphate far from the zinc. In R-configuration, there is a hydrogen bond between one the methoxy groups and Arg 702); 5-(4,6-dimethoxy-1,3,5-triazin-2-yl)-1-[3-(trifluoromethyl)phenyl]pyrrolidine-2-thione; ethyl 3-(2,5-dimethoxyphenyl)-1,2-oxazole-5-carboxylate; Zn2+ (inhibition of human farnesyltransferase by zinc complexation can be improved with triazine-isoxazole moieties. The replacement of the isoxazole unit by a pyrrolidin-2-one is detrimental to the inhibitory activity while the pyrrolidin-2-thione derivatives conserves the biological potential)
IC50: 0.0038 mM for 5-(4,6-dimethoxy-1,3,5-triazin-2-yl)-1-(4-methoxyphenyl)pyrrolidin-2-thione (pH 7.5, 30°C); 0.0372 mM for ethyl 3-(2,5-dimethoxyphenyl)-1,2-oxazole-5-carboxylate (pH 7.5, 30°C); 0.0373 mM for 4-[5-(4,6-dimethoxy-1,3,5-triazin-2-yl)-1,2-oxazol-3-yl]-N,N-dimethylaniline (pH 7.5, 30°C); 0.0411 mM for 5-(4,6-dimethoxy-1,3,5-triazin-2-yl)-1-[3-(trifluoromethyl)phenyl]pyrrolidine-2-thione (pH 7.5, 30°C)
Crystal structure: molecular docking of inhibitors

Ashok, S.; Hildebrandt, E.R.; Ruiz, C.S.; Hardgrove, D.S.; Coreno, D.W.; Schmidt, W.K.; Hougland, J.L. Protein farnesyltransferase catalyzes unanticipated farnesylation and geranylgeranylation of shortened target sequences (2020), Biochemistry, 59, 1149-1162 .
Organisms: Rattus norvegicus
Protein: Fnta (Q04631), Fntb (Q02293) (Q04631 i.e. alpha-subunit, Q02293 i.e. beta-subunit)
Substrates and products: farnesyl diphosphate + dansyl-GCEV -> diphosphate + farnesyl dansyl-GCEV; farnesyl diphosphate + dansyl-GCFT -> diphosphate + farnesyl dansyl-GCFT; farnesyl diphosphate + dansyl-GCII -> diphosphate + farnesyl dansyl-GCII; farnesyl diphosphate + dansyl-GCLL -> diphosphate + farnesyl dansyl-GCLL; farnesyl diphosphate + dansyl-GCNV -> diphosphate + farnesyl dansyl-GCNV; farnesyl diphosphate + dansyl-GCQL -> diphosphate + farnesyl dansyl-GCQL; farnesyl diphosphate + dansyl-GCRL -> diphosphate + farnesyl dansyl-GCRL; farnesyl diphosphate + dansyl-GCSV -> diphosphate + farnesyl dansyl-GCSV; farnesyl diphosphate + dansyl-GCTV -> diphosphate + farnesyl dansyl-GCTV; farnesyl diphosphate + dansyl-GCVL -> diphosphate + farnesyl dansyl-GCVL; farnesyl diphosphate + dansyl-GCVLS -> diphosphate + S-farnesyl dansyl-GCVLS; farnesyl diphosphate + dansyl-GCWI -> diphosphate + farnesyl dansyl-GCWI; farnesyl diphosphate + dansyl-GCYL -> diphosphate + farnesyl dansyl-GCYL; enzyme prefers farnesyl diphosphate over geranylgeranyl diphosphate, but catalyzes the reactions of both substrates, i.e. reactions of EC 2.5.1.58 and EC 2.5.1.59, respectively
kcat/KM: 0.34 mM-1 s-1 for dansyl-GCRL (steady state reactivity, pH 7.8, 33°C); 0.95 mM-1 s-1 for dansyl-GCEV (steady state reactivity, pH 7.8, 33°C); 1 mM-1 s-1 for dansyl-GCSV (steady state reactivity, pH 7.8, 33°C); 1.3 mM-1 s-1 for dansyl-GCYL (steady state reactivity, pH 7.8, 33°C); 1.4 mM-1 s-1 for dansyl-GCII (steady state reactivity, pH 7.8, 33°C); 1.9 mM-1 s-1 for dansyl-GCFT (steady state reactivity, pH 7.8, 33°C); 1.9 mM-1 s-1 for dansyl-GCNV (steady state reactivity, pH 7.8, 33°C); 1.9 mM-1 s-1 for dansyl-GCTV (steady state reactivity, pH 7.8, 33°C); 2.2 mM-1 s-1 for dansyl-GCVL (steady state reactivity, pH 7.8, 33°C); 2.5 mM-1 s-1 for dansyl-GCQL (steady state reactivity, pH 7.8, 33°C); 2.6 mM-1 s-1 for dansyl-GCWI (steady state reactivity, pH 7.8, 33°C); 4 mM-1 s-1 for dansyl-GCLL (steady state reactivity, pH 7.8, 33°C); 170 mM-1 s-1 for dansyl-GCVLS (steady state reactivity, pH 7.8, 33°C)

Hagemann, A.; Mueller, G.; Manthey, I.; Bachmann, H.S. Exploring the putative self-binding property of the human farnesyltransferase alpha-subunit (2017), FEBS Lett., 591, 3637-3648 .
Organisms: Homo sapiens, Rattus norvegicus
Protein: FNTA (P49354), FNTB (P49356) (P49354 i.e. alpha-subunit, P49356 i.e. beta-subunit) [Homo sapiens]; Fnta (Q04631), Fntb (Q02293) (Q04631 i.e. alpha-subunit, Q02293 i.e. beta-subunit) [Rattus norvegicus]
Subunits: the alpha-subunit does not form homodimers. Crosslinking experiments reveal farnesyltransferase alpha-subunit trimers and higher oligomerization states [Rattus norvegicus, Homo sapiens]
Molecular weight: 135000 Da (PAGE, alpha subunit) [Homo sapiens]; 180000 Da (PAGE, alpha subunit) [Homo sapiens]; 225000 Da (PAGE, alpha subunit) [Homo sapiens]; 270000 Da (PAGE, alpha subunit) [Homo sapiens]
Cloning: expression in Escherichia coli [Rattus norvegicus, Homo sapiens]
Names used: FntA [Rattus norvegicus, Homo sapiens]; FntB [Rattus norvegicus, Homo sapiens]

Zhang, Y.; Auger, S.; Schaefer, J.V.; Plueckthun, A.; Distefano, M.D. Site-selective enzymatic labeling of designed ankyrin repeat proteins using protein farnesyltransferase (2019), Methods Mol. Biol., 2033, 207-219 .
Organisms: Saccharomyces cerevisiae
Protein: RAM2 (P29703), RAM1 (P22007) (P29703 i.e. alpha-subunit RAM2, P22007 i.e. beta-subunit RAM1)
Application: analysis (procedure for labeling designed ankyrin repeat proteins (DARPins) engineered with a C-terminal CVIA sequence using an azide-containing FPP analog by yeast PFTase and procedures to subsequently conjugate the labeled DARPins to a TAMRA fluorophore)

Aboelfotoh Hendy, A.; Xing, J.; Chen, X.; Chen, X.L. The farnesyltransferase beta-subunit RAM1 regulates localization of RAS proteins and appressorium-mediated infection in Magnaporthe oryzae (2019), Mol. Plant Pathol., 20, 1264-1278 .
Organisms: Pyricularia oryzae, Pyricularia oryzae ATCC MYA-4617
Protein: RAM1 (G4MY67) (beta-subunit Ram1) [Pyricularia oryzae, Pyricularia oryzae ATCC MYA-4617]
Function: physiological function (targeted disruption of beta-subunit RAM1 results in the reduction of hyphal growth and sporulation, and an increase in the sensitivity to various stresses. Loss of RAM1 also leads to the attenuation of virulence on the plant host, decreased appressorium formation and invasive growth. Ras GTPases, RAS1 and RAS2, can interact with Ram1, and their plasma membrane localization is regulated by Ram1 through their C-terminal farnesylation sites. Adding farnesyltransferase inhibitor Tipifarnib can result in similar defects as in a Ram1 deletion mutant, including decreased appressorium formation and invasive growth) [Pyricularia oryzae]
Names used: Ram1 [Pyricularia oryzae]

Wu, J.R.; Wang, L.C.; Lin, Y.R.; Weng, C.P.; Yeh, C.H.; Wu, S.J. The Arabidopsis heat-intolerant 5 (hit5)/enhanced response to aba 1 (era1) mutant reveals the crucial role of protein farnesylation in plant responses to heat stress (2017), New Phytol., 213, 1181-1193 .
Organisms: Arabidopsis thaliana
Protein: FTB (Q38920) (Q38920 i.e. subunit beta)
Function: physiological function (heat-intolerant mutant hit5 carries a mutation in the beta-subunit of the protein farnesyltransferase. The mutant is thermosensitive to prolonged heat incubation at 37°C for 4 d but thermotolerant to sudden heat shock at 44°C for 40 min. hit5/abi3 and hit5/aba3 double mutants have the same temperature-dependent phenotypes as hit5. Exogenous supplementation of neither abscisic acid nor the abscisic acid synthesis inhibitor fluridone alter the temperature-dependent phenotypes of hit5. The hit5/hsp101 double mutant is still sensitive to prolonged heat incubation, yet its ability to tolerate sudden heat shock is lost)
Names used: HIT5

Su, P.; Gao, L.; Liu, S.; Guan, H.; Wang, J.; Zhang, Y.; Zhao, Y.; Hu, T.; Tu, L.; Zhou, J.; Ma, B.; Liu, X.; Huang, L.; Gao, W. Probing the function of protein farnesyltransferase in Tripterygium wilfordii (2019), Plant Cell Rep., 38, 211-220 .
Organisms: Tripterygium wilfordii
Substrates and products: farnesyl diphosphate + N-dansyl-GCVLS -> S-farnesyl-N-dansyl-GCVLS + diphosphate
Function: physiological function (dimerization of subunits alpha and beta is required for farnesylation activity)
Localisation: cytoplasm (the two subunits have the same cytoplasmic localization pattern)
Source tissue: leaf (lowest expression level found); ubiquitous expression of both subunits in all sampled organ tissues, with the highest transcription levels in root bark and the lowest in leaf; root (root bark, highest expression level)
Subunits: dimer (1 * 38600, alpha-subunit, and 1 * 50800, beta-subunit, calulated from sequence)
pI: 5.3 (beta-subunit, calulated from sequence); 5.4 (alpha-subunit, calculated from sequence)

Wu, J.R.; Wang, T.Y.; Weng, C.P.; Duong, N.K.T.; Wu, S.J. AtJ3, a specific HSP40 protein, mediates protein farnesylation-dependent response to heat stress in Arabidopsis (2019), Planta, 250, 1449-1460 .
Organisms: Arabidopsis thaliana
Protein: FTB (Q38920) (Q38920 i.e. subunit beta)
Function: physiological function (mutants of HSP40 protein J3 but not J2 manifest the heat-shock tolerant phenotype of beta-subunit Hit5/Era1 mutants. The basal transcript levels of HSP101 in Hit5/Era1 and J3 mutants are higher than those in the wild type. The capacities of J3/HSP101 and Hit5/HSP101 double mutants to tolerate heat-shock stress decline compared to those of J3 and Hit5/Era1 mutants, but they are still greater than that of the wild type. A lack of farnesylated J3 contributes to the heat-dependent phenotypes of Hit5/Era1 mutants, in part by the modulation of HSP101 activity)
Names used: Era1; HIT5